Pathway: phosphatidylethanolamine biosynthesis
Organism: Pelagibacter ubique (strain HTCC1062)

Class: Phospholipid metabolism

Sub-pathway: phosphatidylethanolamine from CDP-diacylglycerol
Step 2 of 2: Phosphatidylserine decarboxylase proenzyme, gene psd (SAR11_0645), UniProt Q4FMX4, EC 4.1.1.65
  a 1,2-diacyl-sn-glycero-3-phospho-L-serine + H(+) = a 1,2-diacyl-sn-glycero-3-phosphoethanolamine + CO2 [RHEA:20828]
  Cofactors: pyruvate
  Location: Cell membrane; Peripheral membrane protein
  Function: Catalyzes the formation of phosphatidylethanolamine (PtdEtn) from phosphatidylserine (PtdSer).
  Evidence for the pathway: by sequence model
